S-adenosyl-L-methionine biosynthesis in Lactococcus lactis subsp. cremoris (strain MG1363)

Class: Amino-acid biosynthesis

Sub-pathway: S-adenosyl-L-methionine from L-methionine
Step 1 of 1: S-adenosylmethionine synthase, gene metK (llmg_2160), UniProt A2RN40, EC 2.5.1.6
  L-methionine + ATP + H2O = S-adenosyl-L-methionine + phosphate + diphosphate [RHEA:21080]
  Cofactors: Mg(2+), K(+)
  Location: Cytoplasm
  Evidence for the pathway: by sequence model
